MNXR163419: 2-methyl-3-n-amyl-dihydropyrrole:amine oxidoreductase

Reaction: 2-Methyl-3-n-amyl-pyrrole (MNXM1100880) + FADH2 (MNXM1105762) + 2 H(+) (MNXM1) = FAD (MNXM1364149) + 2-Methyl-3-n-amyl-dihydropyrrole (MNXM147731)
Mass and charge balanced.
Compounds:
- 2-Methyl-3-n-amyl-pyrrole (MNXM1100880; keggC:C21572), C10H17N, charge 0, SMILES CCCCCC1=C(C)NC=C1
- FADH2 (MNXM1105762; chebi:58307), C27H33N9O15P2, charge -2, SMILES CC1=CC2=C(C=C1C)N(C[C@H](O)[C@H](O)[C@H](O)COP(=O)([O-])OP(=O)([O-])OC[C@H]1O[C@@H](N3C=NC4=C3N=CN=C4N)[C@H](O)[C@@H]1O)C1=C(N2)C(=O)NC(=O)N1
- H(+) (MNXM1; mnx:PROTON), H, charge 1, SMILES [H+]
- FAD (MNXM1364149; chebi:57692), C27H33N9O15P2, charge 0, SMILES CC1=CC2=C(C=C1C)N(C[C@H](O)[C@H](O)[C@H](O)COP(=O)(O)OP(=O)(O)OC[C@H]1O[C@@H](N3C=NC4=C3N=CN=C4N)[C@H](O)[C@@H]1O)C1=NC(=O)NC(=O)C1=N2
- 2-Methyl-3-n-amyl-dihydropyrrole (MNXM147731; keggC:C21571), C10H19N, charge 0, SMILES CCCCCC1CCN=C1C

The same reaction in each source database:
- KEGG R11661 (2-methyl-3-n-amyl-dihydropyrrole:amine oxidoreductase): 2-Methyl-3-n-amyl-dihydropyrrole + FAD <=> 2-Methyl-3-n-amyl-pyrrole + FADH2
